ggh (ZFIN:ZDB-GENE-040426-2615)
GO-CAM causal activity model. Organism: Danio rerio.

Annotated activities:
- ggh has gamma-glutamyl-peptidase activity [direct assay: PMID 24028568]
- ggh acts causally upstream of or within folic acid-containing compound metabolic process [direct assay: PMID 19005029]